ASGR1: pathway-derived functional interactions
Reactome functional interaction network. Organism: Homo sapiens.

ASGR1 is acted on by [expression control] HNF4A.
ASGR1 is functionally linked, without direction, to [same complex] ASGR2.